Stabilization and accumulation of cytoplasmic beta-catenin (Canonical) ( Drosophila Wingless/Wnt signaling pathway Diagram )

Organism: Drosophila melanogaster
Source: INOH (Pathway Commons 12) P219

Evidence (PubMed): 15473860

Steps in order:

Step 1: Dissociation
Reaction: Axin:APC:beta-catenin:GSK-3 {form 1} → beta-catenin + GSK-3 + APC + Axin
Compartment: cytosol
Where:
  Axin:APC:beta-catenin:GSK-3 {form 1} = complex of APC, Axin, GSK-3, beta-catenin
  APC: family of Homo sapiens APC; Caenorhabditis elegans apr-1; Drosophila melanogaster Apc; Xenopus laevis apc.L
  Axin: family of Homo sapiens AXIN1, AXIN2; Drosophila melanogaster Axn; Xenopus laevis axin1.L
  GSK-3: any of GSK3B
  beta-catenin: family of Homo sapiens CTNNB1; Caenorhabditis elegans wrm-1; Drosophila melanogaster arm; Xenopus laevis ctnnb1.L
Evidence (PubMed): 15473860
Follows, from another pathway: Beta catenin degradation signaling (Canonical) ( Drosophila Wingless/Wnt signaling pathway Diagram ); Signaling without Wnt (Canonical) ( Drosophila Wingless/Wnt signaling pathway Diagram )
Next: step 3, step 5

Step 2: Phosphorylation
Reaction: Arrow/LRP5/6 → Arrow/LRP5/6_p {phosphorylated}
Compartment: integral component of plasma membrane
Where:
  Arrow/LRP5/6: family of Homo sapiens LRP6, LRP5; Drosophila melanogaster arr
  Arrow/LRP5/6_p: family of Homo sapiens LRP6, LRP5; Drosophila melanogaster arr
Evidence (PubMed): 15473860, 14731402
Next: step 3

Step 3: Binding
Reaction: Axin [cytosol] + Arrow/LRP5/6_p {phosphorylated} [integral component of plasma membrane] → Axin:Arrow/LRP5/6 [plasma membrane]
Where:
  Axin:Arrow/LRP5/6 = complex of Arrow/LRP5/6_p {phosphorylated}, Axin
Evidence (PubMed): 15473860, 12636921, 14731402, 11336703
Next: step 6

Step 4: Binding
Reaction: Dsh [cytosol] + Frizzled [integral component of plasma membrane] → Frizzled:Dsh {form 1} [plasma membrane]
Where:
  Dsh: family of Homo sapiens DVL2, DVL1, DVL3, DVL1P1; Drosophila melanogaster dsh
  Frizzled: family of Homo sapiens O16147, FZD9, FZD7, FZD1, FZD8, FZD2, FZD10, FZD5, FZD4, FZD3, FZD6; Drosophila melanogaster fz2
  Frizzled:Dsh {form 1} = complex of Frizzled, Dsh
Evidence (PubMed): 15473860, 14636582
Next: step 7, step 6, step 5

Step 5: Binding
Reaction: GSK-3 [cytosol] + Dsh [plasma membrane (extrinsic to internal side of plasma membrane)] + GBP/Frat [cytosol] → Dsh:GBP/Frat:GSK-3 [plasma membrane (extrinsic to internal side of plasma membrane)]
Where:
  GBP/Frat: family of Homo sapiens FRAT2, FRAT1; Xenopus laevis frat2.S
  Dsh:GBP/Frat:GSK-3 = complex of GSK-3, GBP/Frat, Dsh
Evidence (PubMed): 10882137, 10684251, 9635432, 15473860, 10428961

Step 6: Binding
Reaction: Axin + Dsh → Dsh:Axin {form 1}
Compartment: plasma membrane (extrinsic to internal side of plasma membrane)
Where:
  Dsh:Axin {form 1} = complex of Axin, Dsh
Evidence (PubMed): 10688669, 15473860

Step 7: Phosphorylation
Reaction: Dsh → Dsh_p {phosphorylated}
Compartment: plasma membrane (extrinsic to internal side of plasma membrane)
Catalyst: CKIe
Where:
  Dsh_p: family of Homo sapiens DVL2, DVL1, DVL3, DVL1P1; Drosophila melanogaster dsh
  CKIe: family of Homo sapiens CSNK1E; Xenopus laevis csnk1e.L
Evidence (PubMed): 10517632, 10656974

Participating genes (6): Apc, Axn, arm, arr, dsh, fz2
Xenopus laevis genes: apc.L, axin1.L, csnk1e.L, ctnnb1.L, frat2.S
Homo sapiens genes: APC, AXIN1, AXIN2, CSNK1E, CTNNB1, DVL1, DVL1P1, DVL2, DVL3, FRAT1, FRAT2, FZD1, FZD10, FZD2, FZD3, FZD4, FZD5, FZD6, FZD7, FZD8, FZD9, GSK3B, LRP5, LRP6, O16147
Caenorhabditis elegans genes: apr-1, wrm-1